Pathway figure: PER2 mediates CREB-dependent light induction of the clock gene Per1
Paper: PER2 mediates CREB-dependent light induction of the clock gene Per1. Andrea Brenna, et al. Sci Rep. 2021;11:21766. PMC8571357, F7
Candidate Homo sapiens genes, from OCR of the figure and alias matching: PER2, CRTC1, PER1
Candidate Mus musculus genes, from OCR of the figure and alias matching: Per2, Crtc1, H3, Per1, ac

Caption: Model of PER2 modulating the assembly of the CREB/CRTC1/CBP transcriptional complex. Left: In the early dark phase at ZT14, PER2 interacts with CREB and CRTC1. On the other hand, CREB and CRTC1 do not dimerize at this stage, and all the elements do not bind to the CRE element in the Per1 promoter. CBP is not recruited to the regulatory region of Per1 and the histone H3K27 is not acetylated. Per1 is not transcribed through this pathway. Right: In the SCN or in cells a light pulse or forskolin treatment initiates a kinase cascade that leads to CREB phosphorylation and assembly of the CREB: CRTC1: CBP complex which is facilitated by PER2. As a consequence of this assembly, histone H3K27 is acetylated (grey star) and the Per1 gene is transcribed. The hatched oval with question mark indicates that most likely additional factors contribute to the initiation of transcription by the RNA polymerase II (POLII). Figure was generated using Adobe Illustrator version 24.3.1.
